# 12-OxoETE
KEGG compound C14807
Also called: 12-KETE; (5Z,8Z,10E,14Z)-12-Oxoeicosa-5,8,10,14-tetraenoic acid; (5Z,8Z,10E,14Z)-12-Oxoicosa-5,8,10,14-tetraenoic acid

[Properties]
  Formula: C20H30O3
  Exact mass: 318.2195
  Mol weight: 318.45

[Reactions]
  12(R)-HPETE <=> 12-OxoETE + H2O (R13044, EC 4.2.1.152)
  12(S)-HPETE <=> 12-OxoETE + H2O (R13045, EC 4.2.1.152)

[Pathways]
  Arachidonic acid metabolism (map00590)

[Classification]
  Lipids > FA  Fatty acyls > FA03 Eicosanoids > FA0306 Hydroxy/hydroperoxyeicosatetraenoic acids

[Cross-references]
  CAS: 108437-64-5
  PubChem: 17395805
  ChEBI: 34151
  LIPIDMAPS: LMFA03060019
  J-GLOBAL: J1.453.622A
